# Clazosentan sodium (JAN/USAN)
KEGG drug D07682
Also called: Pivlaz (TN)

Properties:
- Formula: C25H21N9Na2O6S
- Exact mass: 621.1131
- Mol weight: 621.54

Efficacy:
- Vasodilator, Endothelin receptor type A antagonist

Targets:
- EDNRA

Pathways of the targets:
- cAMP signaling pathway (hsa04024)
- Neuroactive ligand-receptor interaction (hsa04080)
- Vascular smooth muscle contraction (hsa04270)
- Renin secretion (hsa04924)

Interactions:
- Drug interaction

Class:
- Cardiovascular agent
- DG01502  Endothelin receptor antagonist

Classification:
- Anatomical Therapeutic Chemical (ATC) classification > C CARDIOVASCULAR SYSTEM > C04 PERIPHERAL VASODILATORS > C04A PERIPHERAL VASODILATORS > C04AX Other peripheral vasodilators > C04AX33 Clazosentan
- Therapeutic category of drugs in Japan > 2  Agents affecting individual organs > 21  Cardiovascular agents > 219  Miscellaneous > 2190  Miscellaneous
- Drug groups > Cardiovascular agent > DG01502  Endothelin receptor antagonist > DG03076  Clazosentan
- Target-based classification of drugs > G Protein-coupled receptors > Rhodopsin family > Endothelin > EDNRA
- New drug approvals in Japan [br08318.html] > Drugs with new active ingredients
- New drug approvals in the USA, Europe and Japan [br08328.html] > Approval dates by FDA, EMA and PMDA

Comment:
- Therapeutic category: 2190
- ATC code: C04AX33
- Chemical structure group: DG03076
- Product (DG03076): D07682<JP>

Cross-references:
- PubChem: 96024458
